Reaction class: C8x-C8y:*-O2a:C8x+C8y-C8x+C8y
KEGG reaction class RC01199 (atom-type changes at the reaction centre, the different atoms and the matched atoms)

[Substrate-product pairs]
- Berbamunine / (R)-N-Methylcoclaurine
- (R)-N-Methylcoclaurine / 2'-Norberbamunine
- Curcumin / Demethoxycurcumin
- Demethoxycurcumin / Bisdemethoxycurcumin

[Reactions]
- (S)-N-Methylcoclaurine + (R)-N-Methylcoclaurine + [Reduced NADPH---hemoprotein reductase] + Oxygen <=> Berbamunine + [Oxidized NADPH---hemoprotein reductase] + 2 H2O (R04694)
- (S)-Coclaurine + (R)-N-Methylcoclaurine + [Reduced NADPH---hemoprotein reductase] + Oxygen <=> 2'-Norberbamunine + [Oxidized NADPH---hemoprotein reductase] + 2 H2O (R05210)
- Bisdemethoxycurcumin <=> Demethoxycurcumin (R08811)
- Demethoxycurcumin <=> Curcumin (R08812)

[Pathways]
- Stilbenoid, diarylheptanoid and gingerol biosynthesis (rn00945)
- Isoquinoline alkaloid biosynthesis (rn00950)
- Biosynthesis of secondary metabolites (rn01110)

[Orthologs]
- berbamunine synthase [EC:1.14.19.66] (K13387)
